Transport, cytosol in an organism that the file does not name
Subsystem of OptFlux repository model iLB1027, a genome-scale metabolic model of an organism that the file does not name. It holds 11 reactions and 1 gene.
The model file names no subsystems; reactions are grouped by the subsystem or pathway that their identifiers have in BiGG, VMH, KEGG or MetaCyc, so a group may be only a fragment of its pathway.

reaction | equation | compartment | EC | gene rule | PMID
ACHMSt_c: ACHMS transport | O-Acetyl-L-homoserine [mitochondrion] → O-Acetyl-L-homoserine [cytoplasm] | several | - | - | -
LPAMt_c: Lipoamide transport from the mitochondria to the cytosol | Lipoamide [mitochondrion] → Lipoamide [cytoplasm] | several | - | - | -
PHSERt_h: Coproporphyrinogen III transport from the chloroplast to the cytosol | O-Phospho-L-homoserine [chloroplast] → O-Phospho-L-homoserine [cytoplasm] | several | - | - | -
FORt_c: Formate transport | Formate [chloroplast] → Formate [cytoplasm] | several | - | - | -
AHCYSt_c: AHCYS transport | S-Adenosyl-L-homocysteine [chloroplast] → S-Adenosyl-L-homocysteine [cytoplasm] | several | - | - | -
GLCt_x: Glucose transport via diffusion (vacuole [peroxisome] to cytosol) | D-Glucose [peroxisome] ⇌ D-Glucose [cytoplasm] | several | - | G_303978 | -
CYNTt_c: Cyanate transport | Cyanate [extracellular space] ⇌ Cyanate [cytoplasm] | several | - | - | -
LACDt_c: D-Lactate transport | D-Lactate [extracellular space] ⇌ D-Lactate [cytoplasm] | several | - | - | -
COt_c: CO transport via diffusion from the chloroplast to the cytosol | Carbon monoxide [chloroplast] → Carbon monoxide [cytoplasm] | several | - | - | -
NADPt2_c: NADP Transport from mitochondria to cytosol | NADP+ [mitochondrion] → NADP+ [cytoplasm] | several | - | - | -
DAD5t_c: 5"-Deoxyadenosine transport from the mitochondria to the cytosol | 5-Deoxyadenosine [mitochondrion] → 5"-Deoxyadenosine [cytoplasm] | several | - | - | -